A drug group

This drug group is Cloperastine.
KEGG drug group DG01091

[Members]
  D03557  Cloperastine (INN)
  D01569  Cloperastine fendizoate (JP18)  <JP>
  D01609  Cloperastine Hydrochloride (JP18)  <JP>

[Comment]
  ATC code: R05DB21
